Caption: (A) In the general model for metabolosome function (2, 3), the signature enzymes are involved in the formation of the aldehyde, which is subsequently oxidized to an acyl-CoA thioester by an acylating aldehyde dehydrogenase (AldDH), or reduced to an alcohol by an alcohol dehydrogenase (ADH). The acyl-CoA is then further converted to an acyl-phosphate by a phosphotransacylase (PTA) and finally to the free carboxylic acid by a kinase (AcK), generating ATP. The NAD+ and CoA required for the AldDH reaction are regenerated within the BMC by the ADH and PTA, respectively. (B) Specific enzymes encapsulated in GRM3: The GRE-type 1,2-propanediol dehydratase and its activating enzyme (dark and light purple, respectively) represent the signature enzymes. Encapsulation peptides are depicted as small beige cylinders. The GRM gene cluster of Rps. palustris is shown below. Genes encoding for enzymes that are involved in the encapsulated metabolic pathway are annotated and colored: aldehyde dehydrogenase (PduP), phosphotransacylase (PduL). Genes encoding different types of shell proteins are colored in dark blue, light blue, and yellow. Ancillary genes encoding proteins and enzymes that are not directly involved in the GRM metabolic pathway are white.
Paper: In Vitro Characterization and Concerted Function of Three Core Enzymes of a Glycyl Radical Enzyme - Associated Bacterial Microcompartment. Jan Zarzycki, et al. Sci Rep. 2017;7:42757. PMC5311937, F1
Pathway figure: In Vitro Characterization and Concerted Function of Three Core Enzymes of a Glycyl Radical Enzyme - Associated Bacterial Microcompartment
